6 reactions in ModelSEED biochemistry, ordered through shared intermediates.

1. rxn01727 | 4-Trimethylammoniobutanoate,2-oxoglutarate:oxygen oxidoreductase (3-hydroxylating) | O2 + 2-Oxoglutarate + gamma-butyrobetaine => CO2 + Succinate + Carnitine | EC 1.14.11.1
2. rxn01725 | Carnitine:NAD+ 3-oxidoreductase | NAD + Carnitine <=> NADH + H+ + 3-Dehydrocarnitine | EC 1.1.1.108; dG'0 4.0 +/- 1.4 kcal/mol (openTECR)
3. rxn24120 | RXN-5881.c | H+ + 3-Dehydrocarnitine => CO2 + trimethylaminoacetone
4. rxn24121 | RXN-5882.c | 3 H2O + trimethylaminoacetone => CO2 + 9 H+ + BET
5. rxn42758 | unnamed reaction | NADH + H+ => NAD + Carnitine | EC 1.1.1.108
6. rxn45329 | unnamed reaction | H2O + 2 NAD + O2 + trimethylaminoacetone => 2 NADH + CO2 + 3 H+ + BET

The MetaCyc pathway above is γ-butyrobetaine degradation.
Classes: Amine and Polyamine Degradation; Degradation/Utilization/Assimilation
Contains: L-carnitine degradation II